Reaction catalysed:
- Hydrolysis of terminal non-reducing alpha-L-rhamnose residues in alpha-L-rhamnosides
Rhea reactions: quercitrin + H2O = L-rhamnopyranose + quercetin (RHEA:17465)
Cofactors recorded on its proteins: Ca(2+) (1)

Swiss-Prot proteins (6 in 4 organisms):
- Alteromonas sp. (strain LOR): LOR_34 (P9WF03)
- Aspergillus niger (strain ATCC MYA-4892 / CBS 513.88 / FGSC A1513): rgxB (A2QG68)
- Formosa agariphila (strain DSM 15362 / KCTC 12365 / LMG 23005 / KMM 3901 / M-2Alg 35-1): BN863_22090 (T2KNB2), BN863_22170 (T2KPL4), BN863_22250 (T2KM26)
- Streptomyces avermitilis (strain ATCC 31267 / DSM 46492 / JCM 5070 / NBRC 14893 / NCIMB 12804 / NRRL 8165 / MA-4680): SAV_828 (Q82PP4)

This is EC 3.2.1.40, alpha-L-rhamnosidase.
Class: Hydrolases (EC 3.-.-.-) > Glycosylases (EC 3.2.-.-) > Glycosidases, i.e. enzymes hydrolyzing O- and S-glycosyl compounds (EC 3.2.1.-)
Comments:
- The enzyme, found in animal tissues, plants, yeasts, fungi and bacteria, utilizes an inverting mechanism of hydrolysis, releasing beta-L-rhamnose.
- Substrates include naringin, rutin, quercitrin, hesperidin, dioscin, terpenyl glycosides and many other natural glycosides containing terminal alpha-L-rhamnose.
- Formerly EC 3.2.1.66.
